Organism: Listeria monocytogenes serotype 4a (strain HCC23)

Sub-pathway: malonyl-CoA from acetyl-CoA
Step 1 of 1: Acetyl-coenzyme A carboxylase carboxyl transferase subunit alpha, gene accA (LMHCC_0996), UniProt B8DHH5, EC 2.1.3.15
  N(6)-carboxybiotinyl-L-lysyl-[protein] + acetyl-CoA = N(6)-biotinyl-L-lysyl-[protein] + malonyl-CoA [RHEA:54728]
  Location: Cytoplasm
  Function: Component of the acetyl coenzyme A carboxylase (ACC) complex. First, biotin carboxylase catalyzes the carboxylation of biotin on its carrier protein (BCCP) and then the CO(2) group is transferred by the carboxyltransferase to acetyl-CoA to form malonyl-CoA.
  Evidence for the pathway: by sequence model
Step 1 of 1: Acetyl-coenzyme A carboxylase carboxyl transferase subunit beta, gene accD (LMHCC_0995), UniProt B8DHH4, EC 2.1.3.15
  N(6)-carboxybiotinyl-L-lysyl-[protein] + acetyl-CoA = N(6)-biotinyl-L-lysyl-[protein] + malonyl-CoA [RHEA:54728]
  Cofactors: Zn(2+)
  Location: Cytoplasm
  Evidence for the pathway: by sequence model

Pathway: malonyl-CoA biosynthesis (lipid metabolism) in Listeria monocytogenes serotype 4a (strain HCC23).
